Subunit: ATG4B
Organism: Homo sapiens

Complexes listed under this subunit:
1. ATG4B x2 [PDB; PDB:2d1i]